Possible Homo sapiens genes, matched automatically to the figure's text: FAT1, ERBB2, FGFR1, FGFR3, FGFR2, NF1, CDK4, CDK6, PTEN, CDK2, AURKA

Caption: This schematic illustrates the key genetic and nongenetic mechanisms contributing to resistance against CDK4/6 inhibitors in HR+/HER2− breast cancer. In the canonical pathway, mitogenic and hormone-signaling pathways activate the cyclin D–CDK4/6 complex, which phosphorylates Rb, effectively releasing E2F transcription factors and promoting cell cycle entry. LOF mutations in Rb represent the most well-documented primary resistance mechanism to CDK4/6 inhibitors. Another genetic mechanism involves FAT1 LOF mutations, which activate the Hippo pathway, leading to CDK6 overexpression and the formation of CDK6‒INK4 complexes resistant to CDK4/6 inhibitors. Mutations in mitogenic and hormone-signaling pathways, such as ERBB2, FGFR1-3, PIK3CA, NF1 and ESR1, which can increase c-Myc expression, are frequently observed in CDK4/6 inhibitor-resistant tumors. Nongenetic mechanisms include Rb degradation, bypassing CDK4/6 inhibition to alternatively enter the cell cycle. However, this noncanonical pathway for Rb inactivation is incomplete, necessitating E2F amplification by c-Myc, which has been shown to inversely correlate with the outcomes of CDK4/6 inhibitor therapies. The loss of AMBRA1 stabilizes cyclin D and enables its interaction with CDK2, driving resistance. In addition, amplification of AURKA and CCNE1/2 upregulates CDK2 activity, allowing tumor cells to bypass the dependency on CDK4/6. Alterations in specific miRNAs also contribute to CDK4/6 inhibitor resistance. This model emphasizes the multifaceted nature of resistance mechanisms, highlighting the roles of genetic mutations, signaling pathway alterations and transcriptional regulation
Paper: Targeting CDK4/6 in breast cancer. Anusha Shanabag, et al. Exp Mol Med. 2025 Feb;57(2). PMC11873051, F1
Pathway figure: Resistance mechanisms to CDK4/6 inhibitors
